Presynapse
Organism: Homo sapiens
Source: UniProt location, location

Members (39):
- AAK1, ANO1, ARHGAP44, ATCAY, BTBD8, CABP4, CNR1, CPLX1, CPLX2, CYP46A1, DGKI, DLG4, DNM1, GIT1, GRIA1, GRK2, GRK3, HAP1, HTR2A, KCNA1, METTL5, OPHN1, PDLIM5, PRKN, RAB3A, ROGDI, SCRIB, SEPTIN8, SH3GL2, SLC32A1, SLC4A10, SLC6A1, SLC6A17, SMCR8, SRCIN1, SV2A, SYN1, SYNJ2, TBC1D24